Curated chemical-gene interactions, Comparative Toxicogenomics Database
Organism: Labeo rohita

The compound results in increased expression of protein:
- CAT, SOD1 (PMID 39847986)

Effects on cell and tissue processes:
- the compound results in increased positive regulation of cortisol secretion, in Blood, Serum (PMID 39847986)
- the compound results in increased positive regulation of lipid catabolic process, in Liver, Gills, Kidney, Muscles (PMID 39847986)

Compound: sodium arsenate (MeSH C009277)
